CTP biosynthesis via de novo pathway in Vesicomyosocius okutanii subsp. Calyptogena okutanii (strain HA)

Class: Pyrimidine metabolism

Sub-pathway: UDP from UMP (UMPK route)
Step 1 of 1: Uridylate kinase, gene pyrH (COSY_0247), UniProt A5CXD7, EC 2.7.4.22
  UMP + ATP = UDP + ADP [RHEA:24400]
  Regulation: Inhibited by UTP.
  Location: Cytoplasm
  Function: Catalyzes the reversible phosphorylation of UMP to UDP.
  Evidence for the pathway: by sequence model
